d-Borneol (cpd01218) in ModelSEED biochemistry

formula C10H18O, charge 0, mass 154.0; SMILES CC1(C)[C@@H]2CC[C@@]1(C)C(O)C2; InChIKey DTGKSKDOIYIVQL-SHTILUHOSA-N

Synonyms: (+)-Borneol; (+)-borneol; (1R,2S,4R)-(+)-Borneol; (1R,2S,4R)-(+)-borneol; Borneocamphor; Sumatra camphor; borneocamphor; endo-2-Bornanol

KEGG C01765; MetaCyc CPD-1903

Formed in:
- H2O + (+)-Bornyl-diphosphate => PPi + d-Borneol (rxn12170, EC 3.1.3.-, 3.1.7.3)
- NADPH + H+ + 4-isopropylcyclohexenecarbaldehyde => NADP + d-Borneol (rxn35874, EC 1.1.1.71)
- NADH + H+ + 4-isopropylcyclohexenecarbaldehyde => NAD + d-Borneol (rxn35875, EC 1.1.1.71)
- NADPH + (R)-(+)-Citronellal => NADP + H+ + d-Borneol (rxn35939, EC 1.1.1.71)
- NADH + (R)-(+)-Citronellal => NAD + H+ + d-Borneol (rxn35940, EC 1.1.1.71)
- NADPH + (S)-(-)-Citronellal => NADP + H+ + d-Borneol (rxn36012, EC 1.1.1.71)
- NADH + (S)-(-)-Citronellal => NAD + H+ + d-Borneol (rxn36013, EC 1.1.1.71)
- NADPH + Decanal => NADP + 3 H+ + d-Borneol (rxn36014, EC 1.1.1.71)
- NADH + Decanal => NAD + 3 H+ + d-Borneol (rxn36015, EC 1.1.1.71)
- NADPH + H+ + Geranial => NADP + d-Borneol (rxn36016, EC 1.1.1.71)
- NADH + H+ + Geranial => NAD + d-Borneol (rxn36017, EC 1.1.1.71)
Consumed in:
- NAD + d-Borneol <=> NADH + H+ + D-Camphor (rxn02110, EC 1.1.1.198)
- Acetyl-CoA + d-Borneol <=> CoA + Bornyl acetate (rxn12173, EC 2.3.1.69)